Clinical utility of pharmacogenomics in the management of hepatitis C
Clinical utility of pharmacogenomics in the management of hepatitis C. Julieta Trinks, et al. Pharmgenomics Pers Med. 2014;7:339-347. PMC4222698, F2

Hypothetical role of unfavorable IL28B and IFNL4 genotypes in the response to IFN therapy.Notes: (A) When the innate immune system, including the RIG-I–IFIH1 pathway, detects the presence of HCV RNA, the adaptor protein MAVS stimulates the expression and secretion of IFN-α, IFN-β, and IFN-λ. In patients with the unfavorable IFNL4 genotype (ΔG allele), the full-length protein is expressed and poorly secreted. On the other hand, constant induction of the IFN signaling pathway in the presence of the virus seems to be a common characteristic in patients with the unfavorable IL28B genotypes (rs12979860 CT/TT). (B) IFN-α and IFN-β are recognized by IFNAR, whereas IFN-λ binds to the IL10R–I IFNλR receptor complex. Both receptors trigger the JAK-STAT pathway, which induces translocation of an ISGF complex to the nucleus, where it binds to the IFN-stimulated response elements of multiple ISGs. The mechanism by which IFN-λ4 impairs HCV clearance remains unclear. In spite of higher baseline ISG expression levels, viral elimination is not possible in patients with the rs12979860 CT/TT genotypes, due to the fact that negative regulation of the JAK-STAT pathway is being activated at the same time through IFN-inhibitory molecules (SOCS3 and PIAS). (C) When IFN-α is administered as part of therapy in patients with unfavorable IL28B genotypes, the cell shows a low sensitivity to IFN. (D) Exogenous IFN-α is not able to stimulate ISG expression strongly enough to clear the virus. Therefore, the patient exhibits a poor therapeutic response. Reprinted by permission from Macmillan Publishers Ltd: Nature Reviews Gastroenterology and Hepatology, Hayes CN, Imamura M, Aikata H, Chayama K. Genetics of IL28B and HCV – response to infection and treatment. 2012;9(7):406–417, copyright © 2012.Abbreviations: HCV, hepatitis C virus; IFIH1, IFN-induced helicase C domain-containing protein 1; IFNAR, IFN-α/β receptor 1; IFNL4, interferon lambda 4; IL10R, IL-10 receptor; IL28B, interleukin 28B; IFNλR, IFNλ receptor; IP-10, IFN-γ-inducible protein 10; IRF, IFN regulatory factor; ISG, IFN-stimulated gene; ISGF, IFN-stimulated gene factor; JAK, Janus kinase; MAVS, mitochondrial antiviral signaling protein; MXA, myxovirus resistance protein 1 (also known as MX1); OAS, 2′5′-oligoadenylate synthase; PIAS, protein inhibitor of activated STAT; PKR, protein kinase RNA-activated (also known as EIF2AK2); RIG-I, retinoic-acid inducible protein I; SNP, single-nucleotide polymorphism; SOCS3, suppressor of cytokine signaling 3; STAT, signal transducer and activator of transcription; Tyk2, tyrosine kinase 2.

Candidate Homo sapiens genes, from OCR of the figure and alias matching: MAVS, SOCS3, SI, STAT1, STAT2
